# dehydrogenase
KEGG ortholog K21190
Symbol: mdpC8

Pathways
- Biosynthesis of enediyne antibiotics (map01059)

Functional classification
- KEGG Orthology (KO) > Brite Hierarchies > Protein families: metabolism > Polyketide biosynthesis proteins
- Polyketide biosynthesis proteins > Polyketide tailoring proteins > Others

Cross-references
- COG: COG1064

References
- Van Lanen SG et al. Characterization of the maduropeptin biosynthetic gene cluster from Actinomadura madurae ATCC 39144 supporting a unifying paradigm for enediyne biosynthesis. J Am Chem Soc 129:13082-94 (2007) PMID:17918933
